# Shigella OspG to TNF-NFKB signaling pathway
KEGG network element N00942, Homo sapiens
Type: Pathogen

Definition:
OspG -| (UBE2D2+(RBX1+CUL1+SKP1)+FBXW1/11) -> NFKBIA

Steps:
Step 1: OspG (ospG) inhibits (UBE2D2+(RBX1+CUL1+SKP1)+FBXW1/11) (UBE2D2+(RBX1+CUL1+SKP1)+(FBXW11, BTRC)).
Step 2: (UBE2D2+(RBX1+CUL1+SKP1)+FBXW1/11) acts upstream of NFKBIA.

Perturbants:
- K13792 (OspG)  ospG; secreted effector OspG

Genes:
- UBE2D2; ubiquitin conjugating enzyme E2 D2 (GeneID 7322)
- RBX1; ring-box 1 (GeneID 9978)
- CUL1; cullin 1 (GeneID 8454)
- SKP1; S-phase kinase associated protein 1 (GeneID 6500)
- FBXW11; F-box and WD repeat domain containing 11 (GeneID 23291)
- BTRC; beta-transducin repeat containing E3 ubiquitin protein ligase (GeneID 8945)
- NFKBIA; NFKB inhibitor alpha (GeneID 4792)

Network maps:
- TNF signaling (nt06516)
- Shigella (nt06182)

Pathways:
- Shigellosis (hsa05131)

Diseases:
- Shigellosis (H00299)

References:
- Kim DW et al. The Shigella flexneri effector OspG interferes with innate immune responses by targeting ubiquitin-conjugating enzymes. Proc Natl Acad Sci U S A 102:14046-51 (2005) doi:10.1073/pnas.0504466102
